RHEA:74599: UDP-alpha-D-galactose(in) + AMP(out) = UDP-alpha-D-galactose(out) + AMP(in)

Left side:
- UDP-alpha-D-galactose [UDP-α-D-galactose(2−)] (inside): CHEBI:66914; formula C15H22N2O17P2, charge -2; SMILES O=c1ccn([C@@H]2O[C@H](COP(=O)([O-])OP(=O)([O-])O[C@H]3O[C@H](CO)[C@H](O)[C@H](O)[C@H]3O)[C@@H](O)[C@H]2O)c(=O)[nH]1
- AMP [adenosine 5'-monophosphate(2−)] (outside): CHEBI:456215; formula C10H12N5O7P, charge -2; SMILES Nc1ncnc2c1ncn2[C@@H]1O[C@H](COP(=O)([O-])[O-])[C@@H](O)[C@H]1O
Right side:
- UDP-alpha-D-galactose [UDP-α-D-galactose(2−)] (outside): CHEBI:66914; formula C15H22N2O17P2, charge -2; SMILES O=c1ccn([C@@H]2O[C@H](COP(=O)([O-])OP(=O)([O-])O[C@H]3O[C@H](CO)[C@H](O)[C@H](O)[C@H]3O)[C@@H](O)[C@H]2O)c(=O)[nH]1
- AMP [adenosine 5'-monophosphate(2−)] (inside): CHEBI:456215; formula C10H12N5O7P, charge -2; SMILES Nc1ncnc2c1ncn2[C@@H]1O[C@H](COP(=O)([O-])[O-])[C@@H](O)[C@H]1O
Reaction SMILES (left to right): O=C1C=CN([C@@H]2O[C@H](COP(=O)([O-])OP(=O)([O-])O[C@H]3O[C@H](CO)[C@H](O)[C@H](O)[C@H]3O)[C@@H](O)[C@H]2O)C(=O)N1.NC1=NC=NC2=C1N=CN2[C@@H]1O[C@H](COP(=O)([O-])[O-])[C@@H](O)[C@H]1O>>O=C1C=CN([C@@H]2O[C@H](COP(=O)([O-])OP(=O)([O-])O[C@H]3O[C@H](CO)[C@H](O)[C@H](O)[C@H]3O)[C@@H](O)[C@H]2O)C(=O)N1.NC1=NC=NC2=C1N=CN2[C@@H]1O[C@H](COP(=O)([O-])[O-])[C@@H](O)[C@H]1O
Status: approved, transport across a membrane, chemically balanced.

Enzymes curated in Swiss-Prot (4 proteins, 4 organisms):
- Homo sapiens (Human): SLC35A2, UDP-galactose translocator (P78381; experimental; PMID:12682060)
- Bos taurus (Bovine): SLC35A2, UDP-galactose translocator (Q58DA6; by similarity)
- Canis lupus familiaris (Dog) (Canis familiaris): SLC35A2, UDP-galactose translocator (Q8WMS0; by similarity)
- Mus musculus (Mouse): Slc35a2, UDP-galactose translocator (Q9R0M8; by similarity)

Literature: PMID:12682060
